Disease: Dermatophytosis
KEGG disease H01316
Also called: Ringworm
Category: Fungal infectious disease

Dermatophytosis (tinea, ringworm) is an infection of keratinized structures, such as the hair, skin or nails caused by dermatophyte fungi of the genera Trichophyton, Epidermophyton or Microsporum. Tinea capitis, tinea pedis and onychomycosis are common dermatologic diseases that may result from such an infection. Dermatophytes are transmitted by direct contact with infected individuals, animals and soil or by indirect contact with contaminated fomites.

## Pathogens
* Trichophyton benhamiae
* Trichophyton verrucosum

## Drugs
* Griseofulvin
* Econazole nitrate
* Ketoconazole
* Sulconazole nitrate
* Oxiconazole nitrate
* Luliconazole
* Efinaconazole
* Clotrimazole and betamethasone
* Ciclopirox
* Ciclopirox olamine
* Terbinafine hydrochloride
* Tavaborole
* Itraconazole

## Classification
* Human diseases in ICD-11 classification > 01 Certain infectious or parasitic diseases > Mycoses > 1F28  Dermatophytosis
* Genome-based classification of infectious diseases > Fungal infections (mycosis) > Infections caused by ascomycetes

## Cross-references
* ICD-11: 1F28
* ICD-10: B35
* MeSH: D014005

## References
* Weitzman I and Summerbell RC. The dermatophytes. Clin Microbiol Rev 8:240-59 (1995) PMID:7621400
* Gupta AK et al. Dermatophytosis: the management of fungal infections. Skinmed 4:305-10 (2005) doi:10.1111/j.1540-9740.2005.03435.x
* Schmidt TM (ed). Encyclopedia of Microbiology (Fourth Edition) Elsevier (2019)
